APOA1, apolipoprotein A-I (Homo sapiens)

Lipid-related gene in the LIPID MAPS Proteome Database (LMP000385). Gene ID 335. UniProt P02647.

Synonyms: -
Map Location: 11q23-q24
Summary: This gene encodes apolipoprotein A-I, which is the major protein component of high density lipoprotein (HDL) in plasma. The protein promotes cholesterol efflux from tissues to the liver for excretion, and it is a cofactor for lecithin cholesterolacyltransferase (LCAT) which is responsible for the formation of most plasma cholesteryl esters. This gene is closely linked with two other apolipoprotein genes on chromosome 11. Defects in this gene are associated with HDL deficiencies, including Tangier disease, and with systemic non-neuropathic amyloidosis. [provided by RefSeq, Jul 2008]
Disease: Amyloidosis 8 (AMYL8) [MIM
Disease: High density lipoprotein deficiency 1 (HDLD1) [MIM
Disease: High density lipoprotein deficiency 2 (HDLD2) [MIM
Disease: Note=APOA1 mutations may be involved in the pathogenesis of amyloid polyneuropathy-nephropathy Iowa type, also known as amyloidosis van Allen type or familial amyloid polyneuropathy type III (PubMed:3142462 and PubMed:2123470). The clinical picture is dominated by neuropathy in the early stages of the disease and nephropathy late in the course. Death is due in most cases to renal amyloidosis.
Function: Participates in the reverse transport of cholesterol from tissues to the liver for excretion by promoting cholesterol efflux from tissues and by acting as a cofactor for the lecithin cholesterol acyltransferase (LCAT). As part of the SPAP complex, activates spermatozoa motility.
Ptm: Glycosylated.
Ptm: Palmitoylated.
Ptm: Phosphorylation sites are present in the extracellular medium.
Similarity: Belongs to the apolipoprotein A1/A4/E family.
Subcellular Location: Secreted.
Subunit: Interacts with APOA1BP and CLU. Component of a sperm activating protein complex (SPAP), consisting of APOA1, an immunoglobulin heavy chain, an immunoglobulin light chain and albumin. Interacts with NDRG1. {ECO
Tissue Specificity: Major protein of plasma HDL, also found in chylomicrons. Synthesized in the liver and small intestine. The oxidized form at Met-110 and Met-136 is increased in individuals with increased risk for coronary artery disease, such as in carrier of the eNOSa/b genotype and exposure to cigarette smoking. It is also present in increased levels in aortic lesions relative to native ApoA-I and increased levels are seen with increasing severity of disease.
KEGG pathways: African trypanosomiasis; Fat digestion and absorption; Vitamin digestion and absorption
GO function: apolipoprotein A-I receptor binding (IPI); apolipoprotein receptor binding (IPI); beta-amyloid binding (IDA); chemorepellent activity (IDA); cholesterol binding (IDA); cholesterol transporter activity (IMP); enzyme binding (IPI); high-density lipoprotein particle binding (IEA); high-density lipoprotein particle receptor binding (IPI); identical protein binding (IPI); lipase inhibitor activity (IEA); phosphatidylcholine-sterol O-acyltransferase activator activity (IDA); phospholipid binding (IDA); phospholipid transporter activity (IEA)
GO process: G-protein coupled receptor signaling pathway (IDA); adrenal gland development (IEA); blood coagulation (TAS); blood vessel endothelial cell migration (IEA); cellular lipid metabolic process (TAS); cholesterol biosynthetic process (IEA); cholesterol efflux (IDA); cholesterol homeostasis (IDA); cholesterol import (IMP); cholesterol metabolic process (IMP); cholesterol transport (IDA); endothelial cell proliferation (IEA); glucocorticoid metabolic process (IEA); high-density lipoprotein particle assembly (IDA); high-density lipoprotein particle clearance (IC); high-density lipoprotein particle remodeling (IC); integrin-mediated signaling pathway (IDA); lipid storage (IEA); lipoprotein biosynthetic process (IEA); lipoprotein metabolic process (TAS); negative chemotaxis (IDA); negative regulation of cell adhesion molecule production (IDA); negative regulation of cytokine secretion involved in immune response (IDA); negative regulation of heterotypic cell-cell adhesion (IDA); negative regulation of inflammatory response (IDA); negative regulation of interleukin-1 beta secretion (IDA); negative regulation of lipase activity (IEA); negative regulation of response to cytokine stimulus (IDA); negative regulation of tumor necrosis factor-mediated signaling pathway (IDA); negative regulation of very-low-density lipoprotein particle remodeling (IDA); organ regeneration (IEA); peptidyl-methionine modification (IDA); peripheral nervous system axon regeneration (IEA); phosphatidylcholine biosynthetic process (IDA); phospholipid efflux (IDA); phospholipid homeostasis (IDA); phototransduction, visible light (TAS); platelet activation (TAS); platelet degranulation (TAS); positive regulation of Rho protein signal transduction (IDA); positive regulation of cholesterol esterification (IDA); positive regulation of hydrolase activity (IDA); positive regulation of stress fiber assembly (IDA); positive regulation of substrate adhesion-dependent cell spreading (IDA); positive regulation of transferase activity (IEA); protein oxidation (IDA); protein stabilization (IDA); regulation of Cdc42 protein signal transduction (IDA); regulation of intestinal cholesterol absorption (IEA); regulation of protein phosphorylation (IEA); response to drug (IEA); response to estrogen (IEA); response to nutrient (IEA); retinoid metabolic process (TAS); reverse cholesterol transport (IMP); small molecule metabolic process (TAS); transmembrane transport (TAS); triglyceride homeostasis (IDA)
GO component: blood microparticle (IDA); cytoplasmic vesicle (IDA); cytosol (TAS); early endosome (TAS); endocytic vesicle (IDA); endocytic vesicle lumen (TAS); endoplasmic reticulum lumen (TAS); extracellular region (TAS); extracellular space (IDA); extracellular vesicular exosome (IDA); high-density lipoprotein particle (IDA); nucleus (IEA); plasma membrane (TAS); secretory granule lumen (TAS); spherical high-density lipoprotein particle (IDA); very-low-density lipoprotein particle (IDA); vesicle (IDA)
Domains: Apolipoprotein A/E